creatinine (Homo sapiens): relations recorded in Recon X
These relations were computed from reaction records, so a cited paper may support only one of the underlying steps.

creatinine is produced from N-phosphocreatinate(2-) [PMID 3997888, 20238607].